Text mining of the figure suggests these Homo sapiens genes: SDS

Caption: Genes in red are involved in ABA-dependent pathway, and genes in green colour are involved in ABA-independent pathway.
Paper: Transcriptome analysis of osmotic-responsive genes in ABA-dependent and -independent pathways in wheat (Triticum aestivum L.) roots. Chunxi Li, et al. PeerJ. 2019;7:e6519. PMC6407504, F4
Pathway figure: Transcriptome analysis of osmotic-responsive genes in ABA-dependent and -independent pathways in wheat (Triticum aestivum L.) roots
